L-Norleucine (cpd01327) in ModelSEED biochemistry

formula C6H13NO2, charge 0, mass 131.0; SMILES CCCC[C@H]([NH3+])C(=O)[O-]; InChIKey LRQKBLKVPFOOQJ-YFKPBYRVSA-N

Synonyms: (2S)-2-ammoniohexanoate; (S)-2-Aminohexanoic acid; L-2-Aminohexanoate; L-2-Aminohexanoic acid; L-2-aminohexanoate; L-2-aminohexanoic acid; L-Aminohexanoate; L-Aminohexanoic acid

KEGG C01933; MetaCyc L-2-AMINOHEXANOATE; ChEBI 58455

Formed in:
- L-Kynurenine + 2-Oxohexanoate => H2O + Kynurenate + L-Norleucine (rxn56010)
- L-Kynurenine + 2-Oxohexanoate <=> 4-(2-Aminophenyl)-2,4-dioxobutanoate + L-Norleucine (rxn56011)
Consumed in:
- 2-Oxoglutarate + L-Norleucine <=> L-Glutamate + 2-Oxohexanoate (rxn02188, EC 2.6.1.67)
- L-Norleucine <=> D-2-aminohexanoate (rxn54660)
- H2O + O2 + L-Norleucine => NH3 + H2O2 + 2-Oxohexanoate (rxn55015)